Enzyme: PLK4
Species: Mus musculus
Database: iPTMnet
Note: the organism is that of the substrates

Substrates (phosphorylation sites) (1):
- Hand1 (heart and neural crest derivatives expressed 1): S109 (UniProt); T107 (UniProt); PMID 17891141
